Text mining of the figure suggests these Homo sapiens genes: TNFRSF9, IL6, TH, AKT2, AKT3, AKT1, NFKB1, NFKB2, REL, RELA, RELB

Caption: Schematic view of CD137 signalling pathway of amplifying Th17 generation in the progression of atherosclerosis. CD137‐CD137L interaction activates a downstream signalling pathway, resulting in the production of pro‐inflammatory cytokine, IL‐6. CD137 signalling for IL‐6 is regulated by Akt and NF‐КB. Th17 cell differentiation that induced by IL‐6 reaches a common downstream signalling pathway leading to atherosclerosis
Paper: Exosome derived from CD137‐modified endothelial cells regulates the Th17 responses in atherosclerosis. Liangjie Xu, et al. J Cell Mol Med. 2020 Apr;24(8):4659-4667. PMC7176883, F7
Pathway figure: Schematic view of CD137 signalling pathway of amplifying Th17 generation in the progression of atherosclerosis
